Regulon: PrpR regulon
Species: Marinomonas sp. MWYL1
Database: RegPrecise 3
Biological process: Methylcitrate utilization
Effector: 2-methylcitrate
Regulator family: GntR/Others
Regulator locus tag: Mmwyl1_0926
Regulog: PrpR - Oceanospirillales/Alteromonadales
Regulator type: Transcription factor
Regulation mode: repressor
Size: 4 genes in 1 operons
Method: comparative genomics reconstruction; positions are relative to the first gene's start codon

Regulated operons:
Operon prpR-prpB-prpC-prpD
  Sites: ATTGTCGACACA at -268 (score 4.7); ATTGTCGACAAT at -83 (score 5.8); ATTGTCAACAAT at -30 (score 5.4)
  prpR (Mmwyl1_0926): Propionate catabolism transcriptional regulator, GntR family
  prpB (Mmwyl1_0925): Methylisocitrate lyase (EC 4.1.3.30)
  prpC (Mmwyl1_0924): 2-methylcitrate synthase (EC 2.3.3.5)
  prpD (Mmwyl1_0923): 2-methylcitrate dehydratase (EC 4.2.1.79)
